# PDGFA
Type: protein
Organism: Homo sapiens
Identifier: P04085
Protein name: Platelet-derived growth factor subunit A

Targets:
PDGFA up-regulates Angiogenesis (phenotype) (indirect). PMID 17326328
PDGFA up-regulates PDGFRA by binding. PMID 11803579